Organism: Homo sapiens

Complexes listed under this subunit:
[this subunit] x2 [PDB; PDB:4zlp, PDB:5czx, PDB:6xsw]

Subunit: NOTCH3